Tricarboxylic acid cycle in Tetraodon nigroviridis (Spotted green pufferfish) (Chelonodon nigroviridis)

Class: Carbohydrate metabolism

Sub-pathway: isocitrate from oxaloacetate
Step 1 of 2: Citrate synthase, mitochondrial, gene cs, UniProt Q4S5X1, EC 2.3.3.1
  oxaloacetate + acetyl-CoA + H2O = citrate + CoA + H(+) [RHEA:16845]
  Location: Mitochondrion matrix
